Relations of Homo sapiens SNRPA in Comparative Toxicogenomics Database, through Pathway Commons
Pathway Commons computed the links between genes from records about chemicals. Many just mean that two genes share a chemical or a treatment in the cited papers.

SNRPA has its expression controlled by NOG [PMID 27188386].
SNRPA has its state changed by AQP7 [PMID 11972053, 32406909]; AQP9 [PMID 11972053, 19341753, 32406909]; AS3MT [PMID 28537708, 32406909]; CTSL [PMID 23968587, 32406909]; GSTO1 [PMID 16930657, 32406909]; PNP [PMID 12928150, 19248796, 32406909]; SLCO1B1 [PMID 16479312, 32406909].
SNRPA is affected by 2,3-dimethoxynaphthalene-1,4-dione [PMID 17547211]; 2-methylcholine [PMID 21179406]; 4,4'-sulfonyldiphenol [PMID 30616060]; Arsenic Trioxide [PMID 25419056]; Bisphenol B [PMID 34186270]; Delta(9)-tetrahydrocannabinol [PMID 29691375]; FR900359 [PMID 37730182]; Mercury [PMID 17547211]; acrolein [PMID 32845096]; all-trans-retinoic acid [PMID 23724009]; antimony(0) [PMID 17547211]; arsenite(3-) [PMID 32406909]; benzatropine [PMID 34122009]; benzo[a]pyrene [PMID 20106945, 21632981]; bisphenol A [PMID 29275510]; cadmium atom [PMID 33040242]; carbamazepine [PMID 25979313]; chromium atom [PMID 17547211]; cisplatin [PMID 16803524]; coumestrol [PMID 19167446]; cyclosporin A [PMID 25562108]; dipotassium bis[mu-tartrato(4-)]diantimonate(2-) trihydrate [PMID 17547211]; dorsomorphin [PMID 27188386]; doxorubicin [PMID 29803840]; genistein [PMID 16705744].
SNRPA is affected by ivermectin [PMID 32959892]; ozone [PMID 32845096]; phenylmercury acetate [PMID 27188386]; piroxicam [PMID 21858171]; potassium dichromate [PMID 17547211]; ribonucleotide; sunitinib [PMID 31533062]; thapsigargin [PMID 29453283]; thimerosal [PMID 27188386]; troglitazone [PMID 19140230]; valproic acid [PMID 23179753, 28001369, 29154799].
SNRPA is in a complex with G3BP1.